anthocyanidin 3-O-glucoside 2''-O-glucosyltransferase
KEGG ortholog K12933
EC: 2.4.1.297

[Reactions catalysed]
* Pelargonidin 3-O-glucoside + UDP-glucose <=> Pelargonidin 3-O-sophoroside + UDP (R07877)
* Cyanidin 3-O-glucoside + UDP-glucose <=> Cyanidin 3-O-sophoroside + UDP (R07878)
* Delphinidin 3-O-glucoside + UDP-glucose <=> Delphinidin 3-O-sophoroside + UDP (R07879)

[Pathways]
* Anthocyanin biosynthesis (map00942)

[Functional classification]
* KEGG Orthology (KO) > Brite Hierarchies > Protein families: metabolism > Glycosyltransferases
* Enzymes > 2. Transferases > 2.4  Glycosyltransferases > 2.4.1  Hexosyltransferases > 2.4.1.297  anthocyanidin 3-O-glucoside 2''-O-glucosyltransferase
* Glycosyltransferases > Others > Hydrophobic molecule

[Cross-references]
* GO: 0102455
* CAZy: GT1

[References]
* Morita Y et al. Japanese morning glory dusky mutants displaying reddish-brown or purplish-gray flowers are deficient in a novel glycosylation enzyme for anthocyanin biosynthesis, UDP-glucose:anthocyanidin 3-O-glucoside-2''-O-glucosyltransferase, due to 4-bp insertions in the gene. Plant J 42:353-63 (2005) doi:10.1111/j.1365-313X.2005.02383.x
